Pathway figure: Sulforaphane regulates Keap1-Nrf2-ARE signaling pathway and induces phase II metabolic enzyme expression
Paper: Research progress on chemopreventive effects of phytochemicals on colorectal cancer and their mechanisms. Teng-Fei Yin, et al. World J Gastroenterol. 2016 Aug 21;22(31):7058-7068. PMC4988307, F1
Text mining of the figure suggests these Homo sapiens genes: SFN, KEAP1, AR

Caption: Sulforaphane regulates Keap1-Nrf2-ARE signaling pathway and induces phase II metabolic enzyme expression. Blue arrows indicate that under normal circumstances, Nrf2 binds to Keap1 in the cytoplasm and undergoes ubiquitin-mediated degradation. Red arrows indicate that under SFN treatment or ROS attack, Nrf2 is activated though the MAPK, PIK3 and PKC signaling pathways, and translocated to the nucleus, where it binds to promoter region ARE of the target genes and activates the expression of phase II metabolic enzymes. ARE: Antioxidant response element; MAPKs: Mitogen-activated protein kinases; PI3K: Phosphatidylinositol 3-kinase; PKC: Protein kinase C; ROS: Reactive oxygen species; SFN: Sulforaphane.
